N(4)-(alpha-D-Man-(1->2)-alpha-D-Man-(1->3)-[alpha-D-Man-(1->3)-[alpha-D-Man-(1->6)]-alpha-D-Man-(1->2)-alpha-D-Man-(1->6)]-beta-D-Man-(1->4)-beta-D-GlcNAc-(1->4)-beta-D-GlcNAc)-L-asparaginyl-[protein] (N-glucan mannose isomer 7A1,2,3B1) (cpd42670) in ModelSEED biochemistry

Formed in:
- H2O + N(4)-(alpha-D-Man-(1->2)-alpha-D-Man-(1->2)-alpha-D-Man-(1->3)-[alpha-D-Man-(1->3)-[alpha-D-Man-(1->2)-alpha-D-Man-(1->6)]-alpha-D-Man-(1->6)]-beta-D-Man-(1->4)-beta-D-GlcNAc-(1->4)-alpha-D-GlcNAc)-L-asparaginyl-[protein] (N-glucan mannose isomer 8A1,2,3B1,3) <=> beta-D-Mannose + N(4)-(alpha-D-Man-(1->2)-alpha-D-Man-(1->3)-[alpha-D-Man-(1->3)-[alpha-D-Man-(1->6)]-alpha-D-Man-(1->2)-alpha-D-Man-(1->6)]-beta-D-Man-(1->4)-beta-D-GlcNAc-(1->4)-beta-D-GlcNAc)-L-asparaginyl-[protein] (N-glucan mannose isomer 7A1,2,3B1) (rxn54013)
Consumed in:
- H2O + N(4)-(alpha-D-Man-(1->2)-alpha-D-Man-(1->3)-[alpha-D-Man-(1->3)-[alpha-D-Man-(1->6)]-alpha-D-Man-(1->2)-alpha-D-Man-(1->6)]-beta-D-Man-(1->4)-beta-D-GlcNAc-(1->4)-beta-D-GlcNAc)-L-asparaginyl-[protein] (N-glucan mannose isomer 7A1,2,3B1) <=> beta-D-Mannose + N(4)-(alpha-D-Man-(1->2)-alpha-D-Man-(1->3)-[alpha-D-Man-(1->3)-[alpha-D-Man-(1->6)]-alpha-D-Man-(1->6)]-beta-D-Man-(1->4)-beta-D-GlcNAc-(1->4)-beta-D-GlcNAc)-L-asparaginyl-[protein] (N-glucan mannose isomer 6A1,2,3) (rxn54014)